Cobalt-precorrin 3
KEGG compound C11539

Properties:
- Formula: C43H48CoN4O16
- Exact mass: 935.2397
- Mol weight: 935.79

Reactions:
- Cobalt-precorrin 3 + S-Adenosyl-L-methionine <=> Cobalt-precorrin 4 + S-Adenosyl-L-homocysteine (R05809, EC 2.1.1.131)
- Cobalt-factor III <=> Cobalt-precorrin 3 (R08716)

Cross-references:
- PubChem: 13706
- ChEBI: 3791
